# The Small Conductance Mechanosensitive Ion Channel (MscS) Family (TC 1.A.23)

Transporter Classification Database family. Class 1: Channels/Pores; subclass 1.A: α-Type Channels. 46 transport systems.

1.A.23.1.1  Minor MscS channel protein, KefA Bacteria, archaea, yeast, plants KefA (AefA) of E. coli
Substrates: ion, chloride, potassium(1+), water
Protein: mscK (P77338) - Mechanosensitive channel MscK - Escherichia coli (strain K12) - 11 TMS - Cell inner membrane / Multi-pass membrane protein
PMIDs: 9278503, 16738553, 10202137, 15919996
Pfam: PF00924

1.A.23.1.2  The putative osmoadaptation receptor, BspABacteriaBspA of Erwinia (Pectobacterium) chrysanthemi
Substrates: ion
Protein: Q9EV03 - BspA - Erwinia chrysanthemi - 12 TMS - Plastid
Pfam: PF00924

1.A.23.1.3  Mini conductance (300 pS) mechanosensitive channel, YjeP or MscM (1107aas; 13 TMSs in a 1 + 12 TMS arrangement). Encoded in an operon with phosphatidyl serine decarboxylase (Moraes and Reithmeier 2012). Protects against hypoosmotic shock (Edwards et al. 2012).
Example: Bacteria Proteobacteria YjeP of E. coli (P39285)
Substrates: ion, molecule
Protein: mscM (P39285) - Miniconductance mechanosensitive channel MscM - Escherichia coli (strain K12) - 13 TMS - Cell membrane / Multi-pass membrane protein
PMIDs: 7610040, 9278503, 16738553, 3042771
Pfam: PF00924

1.A.23.1.4  Uncharacterized protein of 571 aas and 6 TMSs.
Example: Bacteria Proteobacteria UP of Bdellovibrio exovorus
Protein: M4V7W7 - Uncharacterized protein - Bdellovibrio exovorus JSS - 6 TMS

1.A.23.1.5  Mechanosensitive ion channel, MscS, of 952 aas and 10 TMSs.
Example: Bacteria Proteobacteria MscS of Legionella sp.
Substrates: ion
Protein: WP_133133036.1 - mechanosensitive ion channel - Legionella sp. W10-070 - 10 TMS

1.A.23.2.1  Major MscS channel protein, YggB Bacteria, archaea, yeast, plants YggB of E. coli (P0C0S1)
Substrates: ion, chloride, potassium(1+)
Protein: mscS (P0C0S1) - Small-conductance mechanosensitive channel - Escherichia coli (strain K12) - 4 TMS - Cell inner membrane / Multi-pass membrane protein
Structures: 2OAU, 2VV5, 3UDC, 4AGE, 4AGF, 4HWA, 5AJI, 6PWN, 6PWO, 6PWP, 6RLD, 6UZH
PMIDs: 2546007, 9278503, 16738553, 2436228, 7595939, 10202137, 12080120, 12015316, 12551944, 12767977, 15304354, 16079137, 15919996, 15665866, 12446901
Pfam: PF00924, PF05552

1.A.23.2.2  MscS protein. The x-ray structure at 4.2 Å is available (Lai et al. 2013).
Example: Bacteria Proteobacteria MscS of Helicobacter pylori
Substrates: ion
Protein: D7FD61 - Small conductance mechanosensitive ion channel, MscS family - Helicobacter pylori (strain B8) - 4 TMS

1.A.23.2.3  MscS mechanosensitive channel of 462 aas and 5 TMSs.
Example: Bacteria Candidatus Peregrinibacteria MscS channel of Candidatus Peribacter riflensis
Substrates: molecule
Protein: ALM14486 - ALM14486.1 MscS mechanosensitive ion channel - Candidatus Peribacter riflensis - 4 TMS

1.A.23.2.4  Putative small conductance mechanosensetive channel protein of 261 aas and 3 TMSs
Example: Viruses Phycodnaviridae MscS homologue of Aureococcus anophagefferens virus
Substrates: molecule
Protein: YP_009052121.1 - putative small conductance mechanosensetive channel protein - Aureococcus anophagefferens virus - 3 TMS

1.A.23.2.5  Lipid-mediated gating of a miniature mechanosensitive MscS channel of 165 aas from Trypanosoma cruzi has been reported (Zhang et al. 2025). This protozoan parasite, causing Chagas disease, encodes a miniature MscS ortholog (TcMscS) critical for parasite development and infectivity. TcMscS contains two short membrane-embedded helices that would not fully cross an intact lipid bilayer. Consequently, drastic membrane deformation is induced at the protein-lipid interface, resulting in a funnel-shaped bilayer surrounding the channel. Resident lipids within the central pore lumen block ion permeation pathway, and their departure driven by lateral membrane tension is required for ion conduction (Zhang et al. 2025).
Example: Euglenozoa MscS of Trypanosoma cruzi
Substrates: ion
Protein: Q4D3I9 - Mechanosensitive ion channel MscS domain-containing protein - Trypanosoma cruzi (strain CL Brener) - 1 TMS - Membrane / Multi-pass membrane protein

1.A.23.3.1  The YkuT osmolyte efflux channel Bacteria, archaea, yeast, plants YkuT of Bacillus subtilis
Substrates: osmolyte
Protein: ykuT (O34897) - Uncharacterized MscS family protein YkuT - Bacillus subtilis (strain 168) - 2 TMS - Cell membrane / Multi-pass membrane protein
PMIDs: 9384377, 19383706, 18310427, 17665170
Pfam: PF00924

1.A.23.3.2  Mechanosensitive NaCl-inducible RpoS-dependent channel (1,000 pS), YbiO (741 aas; 10TMSs). Protects agains hypoosmotic shock (Edwards et al. 2012).
Example: Bacteria Proteobacteria YbiO of E. coli (P75783)
Substrates: chloride, sodium(1+), molecule
Protein: ybiO (P75783) - Moderate conductance mechanosensitive channel YbiO - Escherichia coli (strain K12) - 10 TMS - Cell membrane / Multi-pass membrane protein
PMIDs: 8905232, 9278503, 16738553
Pfam: PF00924

1.A.23.3.3  Mechanosensitive channel, small conductance, YggB, GluE or MscCG (533 aas; 6-7 TMSs). Mediates glutamate efflux (Becker et al. 2013). The pore domain is in the N-terminus. The C-terminus includes three subdomains, the periplasmic loop, the fourth transmembrane segment, and the cytoplasmic loop, all of which are important for MscCG function, in particular for glutamate excretion (Becker and Krämer 2015). Deletion of the encoding gene results in a 10% increase in lysine production and a decrease in cell mass yield (Xiao et al. 2020).
Example: Bacteria Actinobacteria YggB or MscCG of Corynebacterium glutamicum (P42531)
Substrates: ion
Protein: Cgl1270 (P42531) - Mechanosensitive channel MscCG - Corynebacterium glutamicum (strain ATCC 13032 / DSM 20300 / JCM 1318 / BCRC 11384 / CCUG 27702 / LMG 3730 / NBRC 12168 / NCIMB 10025 / NRRL B-2784 / 534) - 4 TMS - Cell membrane / Single-pass membrane protein
PMIDs: 12948626, 8366043
Pfam: PF00924

1.A.23.3.4  MscCG2 of 334 aas and 4 TMSs in a 3 + 1 arrangement. It functions as an L-glutamate exporter and an osmotic safety valve (Wang et al. 2018). It is 23% identical to MscCG (TC# 1.A.23.3.3) in the same organism. MscCG2-mediated L-glutamate excretion was activated by biotin limitation or penicillin treatment, and constitutive L-glutamate excretion was triggered by a gain-of-function mutation (A151V). It was not induced by glutamate producing conditions (Wang et al. 2018).
Example: Bacteria Actinobacteria MscCG2 of Corynebacterium glutamicum
Substrates: L-glutamate(1-)
Protein: WP_004567541.1 - MULTISPECIES: mechanosensitive ion channel family protein - Corynebacterium - 4 TMS

1.A.23.3.5  Small-conductance mechanosensitive channel Msc1 of 533 aas and 5 TMSs in a 4 (N-terminus) + 1 TMS (near the C-terminus) with two smaller peaks of hydrophobicity between these that could be TMSs. This system as well as a second Msc protein, Msc2, are able to export L-glutamate and other metabolites (Kawasaki and Martinac 2020).
Example: Bacteria Actinobacteria Msc1 of Corynebacterium glutamicum
Substrates: salt, L-glutamate(1-), metabolite
Protein: GAV97011.1 - small-conductance mechanosensitive channel Msc1 - Corynebacterium glutamicum - 6 TMS

1.A.23.4.1  The MscMJ mechanosensitive channelBacteria, archaea, yeast, plantsMscMJ of Methanococcus jannaschii
Substrates: ion
Protein: MJ1143 (Q58543) - Large-conductance mechanosensitive channel MscMJLR - Methanocaldococcus jannaschii (strain ATCC 43067 / DSM 2661 / JAL-1 / JCM 10045 / NBRC 100440) (Methanococcus jannaschii) - 6 TMS - Cell membrane / Multi-pass membrane protein
PMIDs: 8688087
Pfam: PF00924

1.A.23.4.2  The MscMJLR mechanosensitive channelBacteria, archaea, yeast, plantsMscMJLR of Methanococcus jannaschii
Substrates: ion
Protein: MJ0170 (Q57634) - Small-conductance mechanosensitive channel MscMJ - Methanocaldococcus jannaschii (strain ATCC 43067 / DSM 2661 / JAL-1 / JCM 10045 / NBRC 100440) (Methanococcus jannaschii) - 6 TMS - Cell membrane / Multi-pass membrane protein
PMIDs: 8688087
Pfam: PF00924

1.A.23.4.3  Mechanosensative cation-selective channel with a conductance of 100 pS, YnaI (344aas; 4TMSs). Protects against hypoosmotic shock (Edwards et al. 2012). The structure has been solved by cryo-electron microscopy to a resolution of 13 A (Böttcher et al. 2015). While the cytosolic vestibule is structurally similar to that in MscS, additional density is seen in the transmembrane region, consistent with the presence of two additional TMSs predicted for YnaI. The location of this density suggests that the extra TMSs are tilted, which could induce local membrane curvature extending the tension-sensing paddles seen in MscS. Off-center lipid-accessible cavities are seen that resemble gaps between the sensor paddles in MscS. The conservation of the tapered shape and the cavities in YnaI suggest a mechanism similar to that of MscS (Böttcher et al. 2015). The voltage dependence of inactivation occurs independently of the positive charges of R46, R54, and R74 (Nomura et al. 2016). A 3.8 Å structure by cryoEM revealed a heptamer structural fold similar to previously studied MscS channels. The ion-selective filter is formed by seven hydrophobic methionines (Met158) in the transmembrane pore (Yu et al. 2017). Details of the gating transition for MscS have been predicted (Zhu et al. 2018). YnaI has a gating mechanism based on flexible pore helices (Flegler et al. 2020), and thus, MscS-like channels of different sizes have a common core architecture but show different gating mechanisms and fine-tuned conductive properties.
Example: Bacteria Proteobacteria YnaI of E. coli (P0AEB5)
Protein: ynaI (P0AEB5) - Low conductance mechanosensitive channel YnaI - Escherichia coli (strain K12) - 4 TMS - Cell inner membrane / Multi-pass membrane protein
PMIDs: 9097039, 9278503, 16738553, 15919996
Pfam: PF00924

1.A.23.4.4  Plant plastid mechanosensitive channel MscS-like-2 (Msl2) (controls plastid organellar morphology, as does Msl3) (Haswell and Meyerowitz, 2006Haswell et al., 2008). It functions as do the bacterial homologues, but is essential for leaf growth, chloroplast integrity and normal starch accumulation (Jensen and Haswell 2012). msl2 msl3 double mutant seedlings exhibit several hallmarks of drought or environmental osmotic stress, including solute accumulation, elevated levels of the compatible osmolyte proline (Pro), and accumulation of the stress hormone abscisic acid (ABA). Furthermore, msl2 msl3 mutants expressed Pro and ABA metabolism genes in a pattern normally seen under drought or osmotic stress. Pro accumulation in the msl2 msl3 mutant was suppressed by conditions that reduce plastid osmotic stress leading to the conclusion that these channels function like their bacterial homologues (Wilson et al. 2014).
Example: Eukaryota Viridiplantae Msl2 of Arabidopsis thaliana (Q56X46)
Substrates: ion
Protein: MSL2 (Q56X46) - Mechanosensitive ion channel protein 2, chloroplastic - Arabidopsis thaliana (Mouse-ear cress) - 5 TMS - Membrane / Multi-pass membrane protein
PMIDs: 11130714
Pfam: PF00924

1.A.23.4.5  MscM (YbdG) is a distant member of the MscS family. It displays miniconductance (MscM) activity (Schumann et al., 2010; Edwards et al. 2012).
Example: Bacteria Proteobacteria MscM (YbdG) of E. coli (P0AAT4)
Substrates: ion, molecule
Protein: ybdG (P0AAT4) - Mechanosensing system component YbdG - Escherichia coli (strain K12) - 4 TMS - Cell inner membrane / Multi-pass membrane protein
PMIDs: 8905232, 9278503, 16738553, 7813889, 20616037
Pfam: PF00924

1.A.23.4.6  Mechanosensitive channel, MscS
Example: Archaea Crenarchaeota MscS of Sulfolobus islandicus (C4KE93)
Substrates: ion
Protein: C4KE93 - MscS Mechanosensitive ion channel - Sulfolobus islandicus (strain M.16.4 / Kamchatka #3) - 5 TMS
PMIDs: 19435847
Pfam: PF00924

1.A.23.4.7  Mechanosensitive ion channel protein 8 (Mechanosensitive channel of small conductance-like 8) (MscS-Like protein 8) is a pollen-specific, membrane tension-gated ion channel required for pollen to survive the hypoosmotic shock of rehydration and for full male fertility. It negatively regulates pollen germination but is required for cellular integrity during germination and tube growth. MSL8 thus senses and responds to changes in membrane tension associated with pollen hydration and germination (Hamilton et al. 2015).
Example: Eukaryota Viridiplantae MSL8 of Arabidopsis thaliana
Substrates: ion
Protein: MSL8 (F4IME2) - Mechanosensitive ion channel protein 8 - Arabidopsis thaliana (Mouse-ear cress) - 5 TMS - Membrane / Multi-pass membrane protein
PMIDs: 10617197, 12626684
Pfam: PF00924

1.A.23.4.8  Mechanosensitive ion channel protein 5 (Mechanosensitive channel of small conductance-like 5) (MscS-Like protein 5) Eukaryota Viridiplantae MSL5 of Arabidopsis thaliana
Substrates: ion
Protein: MSL5 (Q9LH74) - Mechanosensitive ion channel protein 5 - Arabidopsis thaliana (Mouse-ear cress) - 5 TMS - Membrane / Multi-pass membrane protein
PMIDs: 10907853, 12626684
Pfam: PF00924

1.A.23.4.9  Putative small conductance mechanosensitive channel; Calcium channel, MacS
Example: Eukaryota Fungi MacS of Mycosphaerella graminicola (Zymoseptoria tritici)
Substrates: ion
Protein: F9X0Q3 - Calcium channel - Mycosphaerella graminicola (strain CBS 115943 / IPO323) (Speckled leaf blotch fungus) - 6 TMS

1.A.23.4.10  Uncharacterized MscS homologue
Example: Bacteria Proteobacteria MscS homologue of Helicobacter pylori
Substrates: ion
Protein: HP_0415 (O25170) - Uncharacterized MscS family protein HP_0415 - Helicobacter pylori (strain ATCC 700392 / 26695) (Campylobacter pylori) - 6 TMS - Cell membrane / Multi-pass membrane protein

1.A.23.4.11  Mitochondrial mechanosensitive ion channel protein 1, MscS-like channel, MSL1, of 497 aas and 5 TMSs. As the sole member of the Arabidopsis MSL family, localized in the mitochondrial inner membrane, MSL1 is essential for maintaining the normal membrane potential of mitochondria. Li et al. 2020 reported a cryoelectron microscopy (cryo-EM) structure of AtMSL1 at 3.3 Å. The overall architecture of AtMSL1 is similar to MscS, but the transmembrane domain of AtMSL1 is larger. Structural differences are observed in both the transmembrane and the matrix domain, and the carboxyl-terminus of AtMSL1 is more flexible while the beta-barrel structure observed in MscS is absent. The side portals in AtMSL1 are significantly smaller, and enlarging the size of the portal by mutagenesis can increase the channel conductance (Li et al. 2020).
Example: Eukaryota Viridiplantae MSL1 of Arabidopsis thaliana
Substrates: ion
Protein: MSL1 (Q8VZL4) - Mechanosensitive ion channel protein 1, mitochondrial - Arabidopsis thaliana (Mouse-ear cress) - 4 TMS - Mitochondrion membrane / Multi-pass membrane protein
Structures: 6LYP, 6VXM, 6VXN, 6VXP

1.A.23.4.12  Uncharacterized MscS channel of 351 aas and 4 N-terminal TMSs.
Example: Bacteria Proteobacteria UP of Bdellovibrio bacteriovorus
Substrates: ion
Protein: BD_RS09415 (Q6MLE8) - Uncharacterized protein - Bdellovibrio bacteriovorus (strain ATCC 15356 / DSM 50701 / NCIB 9529 / HD100) - 4 TMS

1.A.23.4.13  MscS channel of 553 aas and 6 TMSs.
Example: Eukaryota Entamoebidae MscS of Entamoeba histolytica
Substrates: molecule
Protein: C4LSV5 - Small-conductance mechanosensitive ion channel, putative - Entamoeba histolytica - 5 TMS

1.A.23.4.14  Mechanosensitive channel-like 10, Msl10 of 734 aas and 5 or more TMSs. Functions in triggering cell death in a process that is independent of its channel activity (Maksaev et al. 2018).
Example: Eukaryota Viridiplantae Mscl10 of Arabidopsis thaliana (Mouse-ear cress)
Substrates: molecule
Protein: MSL10 (Q9LYG9) - Mechanosensitive ion channel protein 10 - Arabidopsis thaliana (Mouse-ear cress) - 5 TMS - Cell membrane / Multi-pass membrane protein

1.A.23.4.15  Plasma membrane small conductance mechanosensitive channel, MSL4, of 881 aas and 5 putative TMSs (Hamilton et al. 2015).
Example: Eukaryota Viridiplantae MSL4 of Arabidopsis thaliana
Substrates: chloride
Protein: MSL4 (Q9LPG3) - Mechanosensitive ion channel protein 4 - Arabidopsis thaliana (Mouse-ear cress) - 5 TMS - Membrane / Multi-pass membrane protein

1.A.23.4.16  MscA, a mechanosensitive channel in the ER membranes of filamentous fungi (AN7571). It may have 6 or 7 TMSs in a 4 + 2 or 3 TMS arrangement, but there are also two moderately hydrophobic peaks near the C-terminus of the protein that might be TMSs. Orthologues of MscA and MscB are present in most fungi, including plant and animal pathogens. MscA/MscB and other fungal MscS-like proteins share the three TMSs and the extended C-terminal cytosolic domain that form the structural fingerprint of MscS-like channels (Dionysopoulou et al. 2022). Their overexpression leads to increased CaCl2 toxicity or/and reduction of asexual spore formation.
Example: Eukaryota Fungi, Ascomycota MscA of Emericella nidulans (Aspergillus nidulans)
Substrates: ion
Protein: mscA (Q5AVV9) - Mechanosensitive ion channel protein A - Aspergillus nidulans (strain FGSC A4 / ATCC 38163 / CBS 112.46 / NRRL 194 / M139) (Emericella nidulans) - 6 TMS - Endoplasmic reticulum membrane

1.A.23.4.17  MscB (AN6053) of 943 aas, a mechanosensitive channel in the PM membranes of filamentous fungi. It may have 6 or 7 TMSs in a 4 + 2 or 3 TMS arrangement, but there are also two moderately hydrophobic peaks near the C-terminus of the protein that might be TMSs. Orthologues of MscA and MscB are present in most fungi, including plant and animal pathogens. MscA/MscB and other fungal MscS-like proteins share the three TMSs and the extended C-terminal cytosolic domain that form the structural fingerprint of MscS-like channels (Dionysopoulou et al. 2022). Their overexpression leads to increased CaCl2 toxicity or/and reduction of asexual spore formation.
Example: Eukaryota Fungi, Ascomycota MscB of Emericella nidulans (Aspergillus nidulans)
Substrates: ion
Protein: mscB (Q5B077) - Mechanosensitive ion channel protein BA - Aspergillus nidulans (strain FGSC A4 / ATCC 38163 / CBS 112.46 / NRRL 194 / M139) (Emericella nidulans) - 6 TMS - Endoplasmic reticulum membrane

1.A.23.4.18  Msy1 mechanosensitive calcium channel in response to hypo-osmotic shock. The protein is of 1011 aas with 6 or 7 TMSs in a 4 + 2 or 3 TMS arrangement. It regulates intracellular calcium levels and cell volume for survival in response to hypo-osmotic shock. The conductance is about 0.25 nanosiemens (Nakayama et al. 2012). It is involved in maintaining vacuole integrity and protecting the nuclear envelope upon hypo-osmotic shock (Nakayama et al. 2014).
Example: Eukaryota Fungi, Ascomycota Msy1 of Schizosaccharomyces pombe (Fission yeast)
Substrates: ion
Protein: msy1 (O74839) - Mechanosensitive ion channel protein Msy1 - Schizosaccharomyces pombe (strain 972 / ATCC 24843) (Fission yeast) - 8 TMS - Endoplasmic reticulum membrane / Multi-pass membrane protein

1.A.23.4.19  Msy2 of 840 aas and 7 or 8 TMSs in a 4 + 1 + 2 or 3 TMS arrangement. It regulates intracellular calcium levels and cell volume for survival in response to hypo-osmotic shock (Nakayama et al. 2012)., and is involved in maintaining vacuole integrity while protecting the nuclear envelope from hypo-osmotic shock (Nakayama et al. 2014).
Example: Eukaryota Fungi, Ascomycota Msy2 of Schizosaccharomyces pombe
Substrates: ion
Protein: msy2 (O14050) - Mechanosensitive ion channel protein Msy2 - Schizosaccharomyces pombe (strain 972 / ATCC 24843) (Fission yeast) - 7 TMS - Endoplasmic reticulum membrane / Multi-pass membrane protein

1.A.23.4.20  Mechanosensitive ion channel protein, putative, of 1812 aas and 6 TMSs in a 4 (N-terminal) + 2 (central) TMS arrangement (Wunderlich, 2022).
Example: Eukaryota Apicomplexa MscS protein of Plasmodium falciparum
Substrates: ion
Protein: MSCS (Q8IIS3) - Mechanosensitive ion channel protein, putative - Plasmodium falciparum (isolate 3D7) - 6 TMS - Membrane / Multi-pass membrane protein

1.A.23.4.21  Very small MscS homolog of 109 aas with 1 or 2 TMSs, more similar to bacterial MscS proteins than to eukaryotic homologues. The system has been characterized (Berg et al. 2024). Microsporidian genomes contain mscS genes of both eukaryotic and bacterial origin. Berg et al. 2024 investigated the cryo-electron microscopy structure of the bacterially derived mechanosensitive ion channel of small conductance 2 (MscS2) from Nematocida displodere, an intracellular pathogen of Caenorhabditis elegans. MscS2 is the most compact MscS-like channel known and assembles into a unique superstructure in vitro with six heptameric MscS2 channels. Individual MscS2 channels are oriented in a heterogeneous manner to one another, resembling an asymmetric, flexible six-way cross joint. Microsporidian MscS2 still forms a heptameric membrane channel.
Example: Eukaryota Fungi, Microsporidia MscS2 of Nematocida displodere
Substrates: molecule
Protein: OAG31965.1 - hypothetical protein NEDG_00440 - Nematocida displodere - 1 TMS

1.A.23.5.1  The cyclic nucleotide-binding MscS homologue, MT2508 (the C-terminal domain is the CAP_ED domain CD00038). BacteriaMscS homologue, MT2508 of Mycobacterium tuberculosis (P71915)
Substrates: ion
Protein: Rv2434c (P71915) - MscS homologue, MT2508 - Mycobacterium tuberculosis - 5 TMS - Membrane / Multi-pass membrane protein
PMIDs: 9634230, 12218036
Pfam: PF00027, PF00924

1.A.23.6.1  Chloroplast mechanosensitive channel, Msc1 (anions are preferred over cations) (Nakayama et al., 2007).
Example: Msc1 of Chlamydomonas reinhardtii (A3KE12) [Algae]
Substrates: ion
Protein: A3KE12 - Msc1 - Chlamydomonas reinhardtii GN=MSC1 PE=2 SV=1 - 6 TMS - Nucleus
Pfam: PF00924

1.A.23.7.1  Plant plastid mechanosensitive channel, Msl2 (controls organelle morphology, as does Msl3) (Haswell and Meyerowitz, 2006; Haswell et al., 2008).
Example: Msl2 of Arabidopsis thaliana (Q56X46) [Plant]
Substrates: ion
Protein: Q9S2Y1 - Putative membrane protein - Streptomyces coelicolor (strain ATCC BAA-471 / A3(2) / M145) - 5 TMS

1.A.23.7.2  MscS homologue
Example: Bacteria Proteobacteria MscS of Myxococcus xanthus
Substrates: ion
Protein: MXAN_RS27565 (Q1D0J8) - Mechanosensitive ion channel family protein - Myxococcus xanthus (strain DK 1622) - 8 TMS

1.A.23.8.1  CmpX of 274 aas and 5 TMSs in a 1 + 4 arrangement. CmpX regulates virulence and controls biofilm formation in P. aeruginosa (Bhagirath et al. 2017). It also modulates intra-cellular c-di-GMP levels. A cmpX knockout showed decreased promoter activity of exoS (PA1362) and increased activity of the small RNA, RsmY. As compared to the wild-type PAO1, the cmpX mutant had elevated intracellular c-di-GMP levels as well as increased expression of wspR (PA3702), a c-di-GMP synthase. Transcription of the major outer membrane porin gene oprF (PA1777) and sigma factor sigX (PA1776) was decreased in the cmpX mutant. The cmpX knockout mutant had increased sensitivity to membrane detergents and antibiotics such as lauryl sulfobetaine, tobramycin, and vancomycin (Bhagirath et al. 2017).
Example: Bacteria Proteobacteria CmpX of Pseudomonas aeruginosa
Protein: G3XCV6 - Conserved cytoplasmic membrane protein, CmpX protein - Pseudomonas aeruginosa (strain ATCC 15692 / DSM 22644 / CIP 104116 / JCM 14847 / LMG 12228 / 1C / PRS 101 / PAO1) - 5 TMS

1.A.23.8.2  CmpX protein of 227 aas and 5 TMSs
Example: Bacteria Candidatus Wolfebacteria CmpX of Candidatus Wolfebacteria bacterium
Protein: KKU34411 - KKU34411.1 CmpX protein - Candidatus Wolfebacteria bacterium GW2011_GWC2_46_275 - 5 TMS

1.A.23.8.3  Uncharacterized protein of 439 aas and 9 TMSs in a 5 + 4 arrangement.
Example: Bacteria Proteobacteria UP of Brevundimonas viscosa
Protein: WP_092311603.1 - hypothetical protein - Brevundimonas viscosa - 9 TMS

1.A.23.8.4  Mechanosensitive ion channel protein MscS of 254 aas and 5 TM
Example: Archaea Euryarchaeota MscS of Haloterrigena daqingensis
Protein: WP_076580323.1 - mechanosensitive ion channel protein MscS - Haloterrigena daqingensis - 5 TMS

1.A.23.8.5  Uncharacterized protein of 486 aas and 11 TMSs.
Example: Bacteria Proteobacteria UP of Hydrogenophaga taeniospiralis
Protein: WP_068170239.1 - hypothetical protein - Hydrogenophaga taeniospiralis - 11 TMS

1.A.23.8.6  
Protein: ATW87124.1